Organism: Homo sapiens

Regulation collected from pathway and interaction resources:
1. FOXP3 (Forkhead box protein P3) regulates transcription of [this gene product] [HTRIdb; PMID 20554955]

Intercellular roles and location: intracellular, plasma membrane, transmembrane

Target: C2CD2L
Identifier: O14523
Protein name: Phospholipid transfer protein C2CD2L